Pathway figure: Alternative splicing induces neoantigen-mediated antitumor immunity
Paper: Alternative splicing: from tumorigenesis to neoantigen-mediated cancer immunotherapy. Ying-hao Lv, et al. Biomark Res. 2026;14(NA). PMC12765304, F3
Candidate Homo sapiens genes, from OCR of the figure and alias matching: GZMB, IFNG, IL6, CCL28, IL10, IL18

Caption: Alternative splicing induces neoantigen-mediated antitumor immunity. (A) processing and presentation of AS-derived neoantigens via the MHC-I pathway (as described in Sect. “MHC-I processing and presentation of AS-derived neoantigens”). (B) AS-related immune evasion and an immunosuppressive microenvironment curtail the antitumor efficacy induced by AS-derived neoantigens. Abbreviations: tcr, T cell receptor; pMHC-I, peptide-MHC-I complex; secPD-L1, soluble PD-L1; PFN, perforin; GzmB, granzyme B; CCL28, C-C motif chemokine ligand 28; tregs, regulatory T cells; il, interleukin; M2, M2-polarized macrophages; MDSC, myeloid-derived suppressor cell
